Relations of Homo sapiens LINC01991 in Comparative Toxicogenomics Database, through Pathway Commons

LINC01991 is affected by S-(1,2-dichlorovinyl)-L-cysteine [PMID 35811015]; lipopolysaccharide [PMID 35811015].